MNXR154090: Conversion of lactone form of 6-beta-hydroxy-lovastatin to acid form

Reaction: 6'-beta-hydroxy-lovastatin lactone form (MNXM744463) + H2O (WATER) = 6'-beta-hydroxy-lovastatin-acid form (MNXM744464)
Mass and charge balanced.

The same reaction in each source database:
- BiGG 6HLVSTAChep (Conversion of lactone form of 6-beta-hydroxy-lovastatin to acid form): H+ + 6'-beta-hydroxy-lovastatin-acid form = H2O H2O + 6'-beta-hydroxy-lovastatin lactone form
- VMH 6HLVSTAChep: Water + 6-beta-hydroxy-lovastatin lactone form => h + 6-beta-hydroxy-lovastatin-acid form
